Adenosylcobalamin biosynthesis in Mycobacterium leprae (strain TN)

Class: Cofactor biosynthesis

Sub-pathway: adenosylcobalamin from cob(II)yrinate a,c-diamide
Step 2 of 7: Corrinoid adenosyltransferase, gene ML1149, UniProt P53523, EC 2.5.1.17
  2 cob(II)yrinate a,c diamide + reduced [electron-transfer flavoprotein] + 2 ATP = 2 adenosylcob(III)yrinate a,c-diamide + 2 triphosphate + oxidized [electron-transfer flavoprotein] + 3 H(+) [RHEA:11528]
  2 cob(II)alamin + reduced [electron-transfer flavoprotein] + 2 ATP = 2 adenosylcob(III)alamin + 2 triphosphate + oxidized [electron-transfer flavoprotein] + 3 H(+) [RHEA:28671]
  Location: Cytoplasm
